Intersection of Acute Kidney Injury and Non-Coding RNAs: Inflammation
The Intersection of Acute Kidney Injury and Non-Coding RNAs: Inflammation. Bojun Li, et al. Front Physiol. 2022;13:923239. PMC9218900, F1

The most common causes of AKI include sepsis, ischemia-reperfusion, and nephrotoxic drug injury. It is involved in a variety of pathophysiological processes, of which inflammatory response is one of the most important pathological features. When AKI occurs, the damaged renal tubular epithelial cells increase the permeability of vascular endothelial cells by releasing pro-inflammatory cytokines, whereas activated renal tubular epithelial cells and dendritic cells secrete chemokines such as CCL10 and CXCL1, followed by a large number of immune effector cells into circulation. These include neutrophils, monocytes, and T cells, which are recruited to the site of injury. The resident and recruited immune cells simultaneously secrete pro-inflammatory mediators such as TNF-α, IFN-γ, IL-6, and IL-1β, and the induced inflammatory cascade further aggravates the damage of renal tubular epithelial cells.Many signal transduction pathways are involved in the regulation of inflammation-related genes at the transcription level. The most important is the NF-κB pathway. NcRNAs play an important role in regulating the inflammatory response of AKI, and regulate the acute inflammatory response in the kidneys via a variety of targets as enhancers or inhibitors.
